ATM/Chk/Greatwall/PP2A signaling model for normal mitotic exit (A) and for abnormal mitotic exit during recovery from mitotic DNA damage (B)
Dephosphorylation of Plk1 occurs through PP2A-B55/ENSA/Greatwall pathway during mitotic DNA damage recovery. Shin-Young Kim, et al. Cell Cycle. 2019;18(10):1154-1167. PMC6592230, F7

The ATM/Chk/Greatwall/PP2A signaling model for normal mitotic exit (A) and for abnormal mitotic exit during recovery from mitotic DNA damage (B). Blurred parts in the cartoon are events that were inactive or did not occur.

Possible Homo sapiens genes, matched automatically to the figure's text: ATM, CDC25C, CDK1, ENSA, PLK1
